Organism: Bos taurus
Type: enzyme
EC: 4.6.1.1, 2.7.7.85
General function: Signal transduction mechanisms
Specific function: Catalyzes the formation of cAMP in response to activation of G protein-coupled receptors. Functions in signaling cascades activated namely by thrombin and sphingosine 1-phosphate and mediates regulation of cAMP synthesis through synergistic action of the stimulatory G alpha protein with GNA13 (By similarity). Also, during inflammation, mediates zymosan-induced increase intracellular cAMP, leading to protein kinase A pathway activation in order to modulate innate immune responses through heterotrimeric G proteins G(12/13) (By similarity). Functions in signaling cascades activated namely by dopamine and C5 alpha chain and mediates regulation of cAMP synthesis through synergistic action of the stimulatory G protein with G beta:gamma complex (By similarity). Functions, through cAMP response regulation, to keep inflammation under control during bacterial infection by sensing the presence of serum factors, such as the bioactive lysophospholipid (LPA) that regulate LPS-induced TNF-alpha production. However, it is also required for the optimal functions of B and T cells during adaptive immune responses by regulating cAMP synthesis in both B and T cells (By similarity).

## Associated metabolites
Pyrophosphate; Magnesium

Protein: Adenylate cyclase type 7 (gene ADCY7, UniProt Q29450, BMDBP00466)